hsa-miR-374a-5p
Homo sapiens, DIANA-TarBase

Experimentally supported targets (183):
TNIP2, KPNA1, EFCAB14, LTBP1, EPS15, TMEM200C, ARPP19, EXPH5, UGCG, ACBD5, IPO5, ZBTB38, EIF3A, DCAF10, KMT2D, TRIM6, ANKRD44, RGS4, CHSY1, ACTR3, FBXO33, MTHFD2, PRKAR1A, IDI1, RANBP6,
CREB3L2, TNFAIP3, NR1D2, LYN, ADAM9, BIRC3, INO80D, TEAD1, METAP2, MRTFB, DCTN4, SLC20A1, NANP, GPR158, HACD3, HERC4, TRPS1, TANC1, AHR, ENTPD1, SMIM8, ARHGAP42, RAB8B, BMI1, SLC30A6,
HMGB3, EPAS1, TRUB1, DHX15, ERAP1, FAM13B, OAS2, SPTY2D1, NAMPT, ZNF91, MTMR12, PALS2, SLC38A2, TLR3, MMADHC, MEX3C, YME1L1, SNX27, SCAF4, TNRC6A, SMC6, PTEN, TNPO1, FRMD6, ZNF451,
ATMIN, SMAD9, CTDNEP1, SFT2D3, SRSF7, TCF7L2, PTGS2, IKBIP, RC3H2, ZNF595, WEE1, PHF10, DESI1, TMF1, GSK3B, PTK2, RBFOX2, RAB3B, AKAP7, PANK3, RAB21, ERCC6, ADIPOR1, CCND1, PELI1,
SGPP2, CD109, FNIP1, CBL, GNAI3, SPOPL, G3BP1, TMEM106C, LARP1, RAC1, SOX4, NOL8, PCGF5, ATM, SLC35F5, DPP8, CCNG2, ARL2BP, TRIM59, TRAK2, SLC30A7, DNAJB14, OGT, ATF2, BLOC1S6,
HNRNPF, FST, COL5A1, AGPAT5, ZNF33A, PLEKHA3, TMEM230, TMEM123, FN1, SETD2, PHIP, SSR3, B3GALNT1, PHAF1, PTBP1, VLDLR, RFX7, SLC39A10, NR3C1, GOLGA8B, RND3, DUSP11, ZNF443, RGMB, ACTR10,
FZD3, PDIA5, REST, STARD8, ASPH, LEO1, ST7, CNOT4, RNF44, STRN, NAA30, ADAM10, ING1, METAP1, STK38L, MCTP2, UBXN7, MIDEAS, SLC30A1, LHFPL2, GOLGA4, ZNF513, MACF1, PCDH18, CTNNA1,
NUP133, ATP6V1G1, SLC11A2, NHLRC2, LNPEP, PJA2, TMEM135, DDX3X
